MNXR185876: reaction in the MetaNetX namespace

Reaction: Reduced flavin (MNXM728242) + O2 (MNXM735438) + ent-cassa-12,15-dien-2beta,3beta-ol (MNXM745662) = Flavin (MNXM729101) + ent-3beta-hydroxycassa-12,15-dien-2-one (MNXM745664) + 2 H2O (WATER)
Not balanced or not checked.
Compounds:
- Reduced flavin (MNXM728242; seedM:cpd21035), C12H11N4O2*, charge 0, SMILES [*]N1C2=CC(C)=C(C)C=C2NC2C(=O)NC(=O)N=C21
- O2 (MNXM735438; chebi:15379), O2, charge 0, SMILES O=O
- ent-cassa-12,15-dien-2beta,3beta-ol (MNXM745662; chebi:138968), C20H32O2, charge 0, SMILES C=CC1=CC[C@@H]2[C@H](CC[C@@H]3C(C)(C)[C@H](O)[C@H](O)C[C@@]23C)[C@@H]1C
- Flavin (MNXM729101; seedM:cpd11630), C12H9N4O2*, charge 0, SMILES [*]N1C2=CC(C)=C(C)C=C2N=C2C(=O)NC(=O)N=C21
- ent-3beta-hydroxycassa-12,15-dien-2-one (MNXM745664; chebi:138970), C20H30O2, charge 0, SMILES C=CC1=CC[C@@H]2[C@H](CC[C@@H]3C(C)(C)[C@H](O)C(=O)C[C@@]23C)[C@@H]1C
- H2O (WATER; mnx:WATER), H2O, charge 0, SMILES [H]O[H]

The same reaction in each source database:
- ModelSEED rxn44684: O2 + Reduced flavin + 2alpha-hydroxy-ent-cassadiene = 2 H2O + H+ + Flavin + ent-3beta-hydroxycassa-12,15-dien-2-one
